Organism: Homo sapiens
Modification: dephosphorylation

Substrates and sites (the sources may list a subunit or partner of the modifying enzyme):
1. ABL1: Tyr413 [SIGNOR; PMID 25624455]
2. BLNK: Tyr84 [SIGNOR; PMID 25624455]
3. BMX: Tyr40 [SIGNOR; PMID 25624455]
4. BTK: Tyr223 [SIGNOR; PMID 25624455]
5. CDK2: Tyr15 [SIGNOR; PMID 25624455]
6. CTTN: Tyr470 [SIGNOR; PMID 25624455]
7. DAB1: Tyr198 [SIGNOR; PMID 25624455]
8. DOK2: Tyr139 [SIGNOR; PMID 25624455]
9. EGFR: Tyr1069 [SIGNOR; PMID 25624455]; Tyr1172 [SIGNOR; PMID 25624455]
10. ERBB2: Tyr1248 [SIGNOR; PMID 25624455]
11. GRIN2B: Tyr1474 [SIGNOR; PMID 25624455]
12. INSR: Tyr999 [SIGNOR; PMID 25624455]; Tyr1189 [SIGNOR; PMID 25624455]; Tyr1190 [SIGNOR; PMID 25624455]
13. ITGB1: Tyr783 [SIGNOR; PMID 25624455]
14. JAK2: Tyr1007 [SIGNOR; PMID 25624455]; Tyr1008 [SIGNOR; PMID 25624455]
15. KDR: Tyr1054 [SIGNOR; PMID 25624455]; Tyr1059 [SIGNOR; PMID 25624455]
16. KIT: Tyr703 [SIGNOR; PMID 25624455]; Tyr730 [SIGNOR; PMID 25624455]
17. LIMK1: Tyr507 [SIGNOR; PMID 25624455]
18. MET: Tyr1003 [SIGNOR; PMID 25624455]
19. PDGFRA: Tyr742 [SIGNOR; PMID 25624455]; Tyr754 [SIGNOR; PMID 25624455]
20. PDGFRB: Tyr716 [SIGNOR; PMID 25624455]
21. PRKCD: Tyr313 [SIGNOR; PMID 25624455]
22. PTK2: Tyr397 [SIGNOR; PMID 25624455]; Tyr576 [SIGNOR; PMID 25624455]; Tyr577 [SIGNOR; PMID 25624455]; Tyr861 [SIGNOR; PMID 25624455]
23. PXN: Tyr118 [SIGNOR; PMID 25624455]
24. SHC1: Tyr349 [SIGNOR; PMID 25624455]; Tyr350 [SIGNOR; PMID 25624455]
25. SRC: Tyr419 [SIGNOR; PMID 25624455]
26. STAT1: Tyr701 [SIGNOR; PMID 25624455]
27. STAT2: Tyr690 [SIGNOR; PMID 25624455]
28. STAT3: Tyr705 [SIGNOR; PMID 25624455]
29. STAT5A: Tyr694 [SIGNOR; PMID 25624455]
30. VCL: Tyr822 [SIGNOR; PMID 25624455]
31. ZAP70: Tyr292 [SIGNOR; PMID 25624455]; Tyr315 [SIGNOR; PMID 25624455]; Tyr319 [SIGNOR; PMID 25624455]

Enzyme: PTPRG
Protein name: Receptor-type tyrosine-protein phosphatase gamma